Rsad2: innate immunity interactions
Curated in InnateDB. Organism: Mus musculus.

- Complex of 3 interactors (physical association). anti tag coimmunoprecipitation, epithelial cell, embryonic kidney cell line, PMID 21435586
- Complex of 45 interactors (physical association; Oasl1 dna, Irf7 dna, Fgl2 dna, Ccl5 dna, Edil3 dna, Hist1h2bb dna, Il10 dna, Rsad2 dna, Ccrn4l dna, Mx1 dna, Cd72 dna, Ifih1 dna, Cmpk2 dna, Zfp583 dna, Cbr2 dna, Oas3 dna, Mx2 dna, Gpr85 dna, Ifi27l2a dna, Bank1 dna, Olfr1230 dna, Oasl2 dna, Il27 dna, Stard6 dna, Ddx60 dna, Ddhd1 dna, Nusap1 dna, Nt5c3 dna, Rtp4 dna, Mrto4 dna, Cenpw dna, Htr2a dna, Siglec1 dna, Fbxo39 dna, Rad51 dna, Usp18 dna, Cdkn2c dna, Rdh14 dna, Plk1 dna, Ddx58 dna, Gm5129 dna, Dhx58 dna). chromatin immunoprecipitation assay, macrophage, bone marrow, PMID 22982991
- IRAK1 interacts with Rsad2 (physical association). anti tag coimmunoprecipitation, epithelial cell, embryonic kidney cell line, PMID 21435586; affinity chromatography technology, PMID 21435586
- Irak1 interacts with Rsad2 (physical association). anti bait coimmunoprecipitation, dendritic cell, bone marrow, PMID 21435586; affinity chromatography technology, PMID 21435586
- Rsad2 interacts with Foxo3 (physical association; Rsad2 dna). chromatin immunoprecipitation assay, macrophage, bone marrow, PMID 22982991
- Rsad2 interacts with Irf1 (physical association; Rsad2 dna). electrophoretic mobility supershift assay, PMID 20308629
- Rsad2 interacts with Traf6 (physical association). anti bait coimmunoprecipitation, dendritic cell, bone marrow, PMID 21435586; affinity chromatography technology, PMID 21435586
- TRAF6 interacts with Rsad2 (physical association). anti tag coimmunoprecipitation, epithelial cell, embryonic kidney cell line, PMID 21435586; affinity chromatography technology, PMID 21435586
- Tet2 interacts with Rsad2 (physical association; Rsad2 dna). chromatin immunoprecipitation assay, dendritic cell, bone marrow, PMID 26287468